Pathway figure: Metabolic reconstruction of LSUCC0530
Paper: Cultivation and genomics of the first freshwater SAR11 (LD12) isolate. Michael W. Henson, et al. ISME J. 2018 Jul;12(7):1846-1860. PMC6018831, F3
Text mining of the figure suggests these Homo sapiens genes: 100187907, MAL, BAD, CIT, CTH

Caption: Metabolic reconstruction of LSUCC0530. Solid boxes indicate recovered genes, dashed boxes indicate missing genes. Color shading distinguishes major metabolic sub-systems, which are also labeled in bold text. ABC transporters are depicted with circles indicating subunits. Symporters and antiporters are depicted with ovals. Two component systems are depicted with large and small rectangles. The C4 TRAP transporter is depicted separately. Major sub-systems are colored for easier identification. Multiple arrows indicate all genes present in a given pathway. Numbers identify genes according to the key in Table . Question marks indicate a single missing gene in an otherwise complete pathway (e.g., PRPP - > His). Light blue fill indicates genes with no SAR11 orthologs outside of the LD12 subclade
